EXG2 (SGD:S000002669)
Organism: Saccharomyces cerevisiae S288C
Type: Gene Ontology causal activity model

Annotated activities:
- EXG2 has glucan exo-1,3-beta-glucosidase activity [PMID 7875558]
- EXG2 acts in fungal-type cell wall organization [PMID 7875558]
Other statements:
- EXG2 (located in fungal-type cell wall) [PMID 7875558]